Automatic matches of the figure's words to Danio rerio gene names (unchecked): oplah, glsa, gad1b, glsb, ctrl, nags
Automatic matches of the figure's words to Homo sapiens gene names (unchecked): OPLAH, CTRL, NAGS

Caption: Main disturbed metabolic pathways of the relevant nonlipid metabolites between VPA and CTRL zebrafish. Common changes in VPA-exposed groups are highlighted in green (for reductions), red (for increments), gray (for not significant change), and blue (for not detected). The enzyme genes are labeled on the arrow. The solid arrow means direct reaction, and the long dotted arrow mark means the indirect reaction. The number under metabolisms is the VPA versus CTRL Log2FC value. A: qRT-PCR analyzes the expression of the resource’s genes of the metabolism in 14 dpf zebrafish head tissues. The expression genes in CTRL were normalized as 1 to calculate the relative levels of other groups, and the β-actin was used as the internal standard. The red highlighted genes were upregulated, whereas the green highlighted genes were downregulated, and the black highlighted genes were with nonsignificant changes. B: The Glu-Glx, Gln-Glx, Glu-Gln, Gln-Glu, and GABA-Glx (Glu + Gln) ratios were calculated in the table. ∗P < 0.05 and ∗∗P < 0.01
Paper: Dysregulation of Glu-GABA and reduction of triglycerides contribute to valproic acid-induced autism model in zebrafish. Qiwen Sun, et al. J Lipid Res. 2025 Nov;66(11). PMC12605571, F5
Pathway figure: Main disturbed metabolic pathways of the relevant nonlipid metabolites between VPA and CTRL zebrafish
